# PIGBOS1
Type: protein
Organism: Homo sapiens
Identifier: A0A0B4J2F0
Protein name: Protein PIGBOS1

Targets:
1. PIGBOS1 down-regulates Apoptosis (phenotype) (indirect). PMID 31653868
2. PIGBOS1 represses the expression of ATF4 by transcriptional regulation (indirect). PMID 31653868
3. PIGBOS1 represses the expression of DDIT3 by transcriptional regulation (indirect). PMID 31653868